4-hydroxy-tetrahydrodipicolinate reductase

Organism: Arabidopsis thaliana

Subunits
4-hydroxy-tetrahydrodipicolinate reductase 2, chloroplastic (DAPB2, UniProt Q8LB01), EC 1.17.1.8. Catalyzes the conversion of 4-hydroxy-tetrahydrodipicolinate (HTPA) to tetrahydrodipicolinate.
4-hydroxy-tetrahydrodipicolinate reductase 1, chloroplastic (DAPB1, UniProt O80574), EC 1.17.1.8. Catalyzes the conversion of 4-hydroxy-tetrahydrodipicolinate (HTPA) to tetrahydrodipicolinate.

Reactions catalysed
(2S,4S)-4-hydroxy-2,3,4,5-tetrahydrodipicolinate + Hydrogen Ion + NADPH => (S)-2,3,4,5-tetrahydrodipicolinate + NADP + Water
(2S,4S)-4-hydroxy-2,3,4,5-tetrahydrodipicolinic acid + NADH + Hydrogen Ion => Tetrahydrodipicolinate + NAD + Water
(2S,4S)-4-hydroxy-2,3,4,5-tetrahydrodipicolinic acid + NADPH + Hydrogen Ion => Tetrahydrodipicolinate + NADP + Water